sesquiterpenes biosynthetic gene cluster (FunBGCs FBGC00442)

Organism: Metarhizium brunneum ARSEF 3297
Core enzymes: TC (Class1)

Genes, in cluster order
- MbrBTPSL1 (MBR_10393; XP_014539580.1): terpene synthase MbrBTPSL1

References: PMID 31239482, doi:10.1038/s41598-019-45532-1